One subsystem of OptFlux repository model iBP722, a genome-scale metabolic model of an organism that the file does not name: 1 reaction and 2 genes.
The model file names no subsystems; reactions are grouped by the subsystem or pathway that their identifiers have in BiGG, VMH, KEGG or MetaCyc, so a group may be only a fragment of its pathway.

1. ATP:glycerone phosphotransferase, EC 2.7.1.29
   Glycerone + ATP => ADP + Glycerone phosphate  (cytosol)
   Genes: Asuc_1586 or Asuc_1585

Genes: Asuc_1586, Asuc_1585

Subsystem: Glycerolipid metabolism